Beta-1,4-galactosyltransferase 6 (gene B4GALT6, UniProt Q9UBX8, HMDBP07258, locus 18q11); also called Beta-1,4-GalTase 6, Beta4Gal-T6, LacCer synthase, Lactosylceramide synthase, UDP-Gal:beta-GlcNAc beta-1,4-galactosyltransferase 6, UDP-Gal:glucosylceramide beta-1,4-galactosyltransferase, UDP-galactose:beta-N-acetylglucosamine beta-1,4-galactosyltransferase 6, b4Gal-T6

Organism: Homo sapiens
EC: 2.4.1.-, 2.4.1.274
Location: Single-pass type II membrane protein; Golgi apparatus; Golgi stack membrane
General function: Involved in transferase activity, transferring glycosyl groups
Specific function: Required for the biosynthesis of glycosphingolipids.
Domains: Galactosyl_T_2 (PF02709)

Reactions:
Uridine diphosphategalactose + beta-D-glucosyl-(1<->1)-ceramide = Uridine 5'-diphosphate + beta-D-galactosyl-(1->4)-beta-D-glucosyl-(1<->1)-ceramide (experimental data)
beta-D-Glucosyl-(1<->1)-ceramide + Uridine diphosphategalactose = beta-D-Galactosyl-(1->4)-beta-D-glucosyl-(1<->1)-ceramide + Uridine 5'-diphosphate (experimental data; R03354)
Glucocerebroside + UDP-D-galactose = Lactosylceramide + UDP (experimental data; R06276)

Associated metabolites:
LacCer(d18:1/12:0); LacCer(d18:1/24:1(15Z)); LacCer(d18:1/26:1(17Z)); LacCer(d18:1/26:0); LacCer(d18:1/25:0); Calcium; Magnesium; Manganese; GlcCer(d18:1/26:0); GlcCer(d18:1/12:0); GlcCer(d18:1/24:0); GlcCer(d18:1/18:0); GlcCer(d18:1/25:0); GlcCer(d18:1/9Z-18:1); GlcCer(d18:1/20:0); GlcCer(d18:1/16:0); GlcCer(d18:1/22:0); LacCer(d18:1/16:0); GlcCer(d18:1/26:1(17Z)); GlcCer(d18:1/24:1(15Z)); LacCer(d18:1/22:0); LacCer(d18:1/24:0); LacCer(d18:1/18:0); 3-O-Sulfogalactosylceramide (d18:1/24:0); Galactosylsphingosine; Galactosylceramide (d18:1/16:0); Galactosylceramide (d18:1/18:0); Galactosylceramide (d18:1/20:0); Galactosylceramide (d18:1/22:0); Galactosylceramide (d18:1/24:1(15Z)); Galactosylceramide (d18:1/26:1(17Z)); Galactosylceramide (d18:1/18:1(9Z)); 3-O-Sulfogalactosylceramide (d18:1/12:0); 3-O-Sulfogalactosylceramide (d18:1/14:0); 3-O-Sulfogalactosylceramide (d18:1/16:0); 3-O-Sulfogalactosylceramide (d18:1/18:0); 3-O-Sulfogalactosylceramide (d18:1/20:0); 3-O-Sulfogalactosylceramide (d18:1/22:0); 3-O-Sulfogalactosylceramide (d18:1/18:1(9Z)); 3-O-Sulfogalactosylceramide (d18:1/24:1(15Z)); 3-O-Sulfogalactosylceramide (d18:1/26:1(17Z)); Galactosylceramide (d18:1/12:0); Galactosylceramide (d18:1/14:0); LacCer(d18:1/20:0); UDP-L-rhamnose; Uridine 5'-diphosphate; Uridine diphosphategalactose

Pathways:
Fabry disease (SMP00525); Gaucher Disease (SMP00349); Globoid Cell Leukodystrophy (SMP00348); Krabbe disease (SMP00526); Metachromatic Leukodystrophy (MLD) (SMP00347); protein glycosylation; sphingolipid metabolism; Starch and sucrose metabolism (map00500)

Gene Ontology:
Biological process: post-translational protein modification; protein N-linked glycosylation via asparagine; keratan sulfate biosynthetic process
Cellular component: Golgi cisterna membrane; Golgi membrane; integral to membrane
Function: transferase activity; catalytic activity; transferase activity, transferring glycosyl groups
Molecular function: UDP-galactose:glucosylceramide beta-1,4-galactosyltransferase activity; galactosyltransferase activity; metal ion binding
Process: metabolic process; carbohydrate metabolic process; primary metabolic process

References:
PMID 15489334, PMID 9597550, PMID 10580128, PMID 10320813